Relations of Homo sapiens MSGN1 in Comparative Toxicogenomics Database, through Pathway Commons
This database curates links between chemicals and genes. Its gene-to-gene pairs are inferred by rule, often only because both genes are linked to the same chemical, so the cited papers may not show a direct effect.

MSGN1 is affected by CGP 52608 [PMID 28238834]; CHIR 99021 [PMID 31711903]; all-trans-retinoic acid [PMID 31711903]; benzo[a]pyrene [PMID 27901495]; endosulfan [PMID 26722802]; valproic acid [PMID 15901671, 34742744].
MSGN1 is in a complex with RORA.